Organism: Homo sapiens
Category: Metabolic

Summary
Metabolites of Zopiclone are predicted with biotransformer.

Proteins
Cytochrome P450 3A4 (CYP3A4, P08684)

Compounds and other labels in the diagram
Liver; Zopiclone

References
PMID 35536252

Pathway: Zopiclone Predicted Metabolism Pathway new (PW176169)